MNXR173143: Dolichyl-beta-D-glucosyl-phosphate dolichylphosphohydrolase

Reaction: Dolichyl beta-D-glucosyl phosphate (MNXM1103974) + H2O (WATER) = alpha-D-glucose (MNXM1105027) + dolichyl phosphate (MNXM1107957)
Not balanced or not checked.
EC numbers: 3.1.4.48 (dolichylphosphate-glucose phosphodiesterase)

The same reaction in each source database:
- ModelSEED rxn15105 (Dolichyl-beta-D-glucosyl-phosphate dolichylphosphohydrolase; R01006): H2O + Dolichyl beta-D-glucosyl phosphate = H+ + Dolichyl phosphate + alpha-D-Glucose
